C5a-C5a:C1b+*-*+S2a:C8y+O5a-C8y+O5a
KEGG reaction class RC02898 (atom-type changes at the reaction centre, the different atoms and the matched atoms)

Substrate-product pairs
- Benzoyl-CoA / Benzoylacetyl-CoA

Reactions
- Benzoylacetyl-CoA + CoA <=> Benzoyl-CoA + Acetyl-CoA (R05506)
